Reaction class: C1a-C1a:C1z+*-*+C2c:*-*; C1y-C2c:*-*:C1a+C1x+C1z-C1a+C1b+C2b; C1y-C2c:C1z+*-*+C1a:C1b+C2y-C1b+C2b; C1z-C2b:C1a+C1y-*+*:C1b+C1y-C1b+C2c; C2c-C1z:C2y+*+*-*+C1y+O2x:C1a+C1a-C1a+C1a; C2y-C2b:C2c-*:C1x+C1y-C1b+C2c; C4a-C1y:*-C1z:C1b+O4a-C1b+O2x; O4a-O2x:*-C1z:C4a-C1y
KEGG reaction class RC02718 (atom-type changes at the reaction centre, the different atoms and the matched atoms)

Substrate-product pairs:
* (S)-2,3-Epoxysqualene / Marneral

Reactions:
* (S)-2,3-Epoxysqualene <=> Marneral (R09913)

Pathways:
* Sesquiterpenoid and triterpenoid biosynthesis (rn00909)
* Biosynthesis of secondary metabolites (rn01110)

Orthologs:
* marneral synthase [EC:5.4.99.53] (K16207)
